Caption: TX enters into APL cells through diffusion and induces cytotoxicity through inhibition of cell cycle progression, modulation of apoptotic proteins, annexin V, PI expression, and MAPK molecules phosphorylation [Fig.5].
Paper: Trisenox induces cytotoxicity through phosphorylation of MAPK molecules in acute leukemia cells. Sanjay Kumar, et al. J Biochem Mol Toxicol. 2018 Oct;32(10):e22207-e22207. PMC6192836, Figure 5
Pathway figure: Trisenox -induced cytotoxicity pathway
